C1QA (complement component 1, q subcomponent, A chain)
Signalling relations curated in SPIKE. Organism: Homo sapiens.

- Member of: CIQ (complex)
- Interacts with: HIPK3 (Y2H) [PMID 15231748]